# Nicotinate-nucleotide adenylyltransferase (Nicotinamide/nicotinic acid mononucleotide adenylyltransferase 2, nmnat2, UniProt Q6PC93)

Organism: Danio rerio
EC: 2.7.7.1, 2.7.7.18

## Function
Nicotinamide/nicotinate-nucleotide adenylyltransferase that acts as an axon maintenance factor (By similarity). Catalyzes the formation of NAD(+) from nicotinamide mononucleotide (NMN) and ATP. Can also use the deamidated form; nicotinic acid mononucleotide (NaMN) as substrate but with a lower efficiency. Also catalyzes the reverse reaction, i.e. the pyrophosphorolytic cleavage of NAD(+). For the pyrophosphorolytic activity prefers NAD(+), NADH and NaAD as substrates and degrades nicotinic acid adenine dinucleotide phosphate (NHD) less effectively. Axon survival factor required for the maintenance of healthy axons: acts by delaying Wallerian axon degeneration, an evolutionarily conserved process that drives the loss of damaged axons (By similarity).

## Reactions catalysed
Adenosine triphosphate + nicotinate β-D-ribonucleotide <=> Pyrophosphate + Nicotinic acid adenine dinucleotide
Pyrophosphate + NAD <=> Adenosine triphosphate + Nicotinamide ribotide